EC 3.2.1.131: xylan alpha-1,2-glucuronosidase

Class: Hydrolases (EC 3.-.-.-) > Glycosylases (EC 3.2.-.-) > Glycosidases, i.e. enzymes hydrolyzing O- and S-glycosyl compounds (EC 3.2.1.-)
Reaction catalysed:
- Hydrolysis of (1->2)-alpha-D-(4-O-methyl)glucuronosyl links in the main chain of hardwood xylans
